MIR34B (Homo sapiens): relations recorded in Comparative Toxicogenomics Database
This database curates links between chemicals and genes. Its gene-to-gene pairs are inferred by rule, often only because both genes are linked to the same chemical, so the cited papers may not show a direct effect.

MIR34B has its state changed by ADIPOQ [PMID 19081562, 22113133]; AKR1C3 [PMID 19010312, 20036328, 22113133]; BMP15 [PMID 22113133, 22366471]; BMP2 [PMID 22113133, 23313114]; CGA [PMID 19501113, 20378682, 22113133, 22451503]; CGB3 [PMID 8263139, 18191855, 19368227, 20130263, 22113133, 22429990 and 2 more]; CGB5 [PMID 8263139, 18191855, 19368227, 20130263, 22113133, 22429990 and 2 more]; CGB8 [PMID 8263139, 18191855, 19368227, 20130263, 22113133, 22429990 and 2 more]; COMT [PMID 15288375, 22113133]; CYP19A1 [PMID 9435150, 16024248, 16030167, 16054388, 16569475, 21259292 and 4 more]; CYP1A1 [PMID 22113133, 31374317]; CYP2C19 [PMID 9714305, 22113133]; ESR1 [PMID 16061840, 22113133]; ESRRA [PMID 20351196, 22113133]; FGF8 [PMID 22113133]; FGF9 [PMID 22113133, 22798350]; FSHB [PMID 8263139, 17028438, 18535249, 19081562, 19501113, 22067323 and 12 more]; GDF9 [PMID 22113133, 22366471]; HSD17B1 [PMID 16054388, 18855374, 22113133]; HSD17B12 [PMID 16166196, 17280614, 17641292, 22113133]; HSD17B2 [PMID 16054388, 22113133]; HSD17B4 [PMID 16054388, 22113133]; HSD17B7 [PMID 16054388, 22113133]; IGF1 [PMID 17656051, 19081562, 21239528, 21315524, 22113133, 22798350 and 2 more]; IGF2 [PMID 22113133, 24055520].
MIR34B has its state changed by LHB [PMID 8263139, 19394185, 22113133, 23433069]; NAMPT [PMID 22113133, 23315983]; PRL [PMID 2943108, 12650681, 22113133]; SULT1E1 [PMID 22113133]; TGFB1 [PMID 18635743, 22113133]; TNF [PMID 16030167, 22113133].
MIR34B is affected by (-)-citrinin [PMID 30428381]; 17beta-estradiol [PMID 22113133, 22950660, 24877718]; 2,3,7,8-tetrachlorodibenzodioxine [PMID 30096437]; 5-aza-2'-deoxycytidine [PMID 22113133]; Resveratrol [PMID 23557933]; alpha-Zearalanol [PMID 22113133]; benzo[a]pyrene [PMID 27901495]; decabromodiphenyl ether [PMID 34166751]; diethylstilbestrol [PMID 22113133]; formaldehyde [PMID 21147603]; lead(0) [PMID 24960059, 35367965]; ochratoxin A [PMID 30428381]; progesterone [PMID 22950660]; sodium arsenite [PMID 27054085, 34032870]; tamoxifen [PMID 22113133].
MIR34B is in a complex with TP53.